MNXR145649: S-methyl-L-methionine transport via diffusion (extracellular to periplasm)

Reaction: S-methyl-L-methionine (MNXM681265) [side 1] = S-methyl-L-methionine (MNXM681265) [side 2]
Mass and charge balanced. Transport between compartments.

The same reaction in each source database:
- MetaCyc TRANS-RXN0-486: S-methyl-L-methionine [outside] => S-methyl-L-methionine [inside]
- ModelSEED rxn08945 (S-methyl-L-methionine transport via diffusion (extracellular to periplasm); MMETtex; S-methyl-L-methionine transport via diffusion; TRANS-RXN0-486.cp): S-Methyl-L-methionine [inside] = S-Methyl-L-methionine [outside]
- ModelSEED rxn29222 (TRANS-RXN0-486.cp; S-methyl-L-methionine transport via diffusion): S-Methyl-L-methionine [inside] = S-Methyl-L-methionine [outside]
